MNXR102046: nucleoside triphosphate phosphohydrolase

Reaction: H(+) + dCDP + phosphate = dCTP + H2O
Mass and charge balanced.
Compounds:
- H(+) (MNXM1; mnx:PROTON), H, charge 1, SMILES [H+]
- dCDP (MNXM411; chebi:58593), C9H12N3O10P2, charge -3, SMILES NC1=NC(=O)N([C@H]2C[C@H](O)[C@@H](COP(=O)([O-])OP(=O)([O-])[O-])O2)C=C1
- phosphate (MNXM9; chebi:43474), HO4P, charge -2, SMILES [H]OP(=O)([O-])[O-]
- dCTP (MNXM360; chebi:61481), C9H12N3O13P3, charge -4, SMILES NC1=NC(=O)N([C@H]2C[C@H](O)[C@@H](COP(=O)([O-])OP(=O)([O-])OP(=O)([O-])[O-])O2)C=C1
- H2O (WATER; mnx:WATER), H2O, charge 0, SMILES [H]O[H]
EC numbers: 3.6.1.15 (nucleoside-triphosphate phosphatase)

The same reaction in each source database:
- BiGG NTP6: DCDP C9H12N3O10P2 + H+ + Phosphate = DCTP C9H12N3O13P3 + H2O H2O
- MetaCyc RXN-14216: dCTP + H2O => dCDP + phosphate + H+
- Rhea 64948: dCTP + H2O = dCDP + phosphate + H(+)
- SABIO-RK 7303: H2O + dCTP = Phosphate + dCDP
- ModelSEED rxn10584 (nucleoside triphosphate phosphohydrolase; NUCLEOSIDE-TRIPHOSPHATASE-RXN.c.metaexp.DCDP_DCTP; nucleoside 5-triphosphatase; nucleoside-5-triphosphate phosphohydrolase; nucleoside-triphosphatase; nucleoside-triphosphatase (dCTP); unspecific diphosphate phosphohydrolase): H2O + dCTP = Phosphate + H+ + dCDP
- ModelSEED rxn38186 (NUCLEOSIDE-TRIPHOSPHATASE-RXN.d.maizeexp.DCDP_DCTP; nucleoside 5-triphosphatase; nucleoside triphosphate phosphohydrolase; nucleoside-5-triphosphate phosphohydrolase; nucleoside-triphosphatase; nucleoside-triphosphatase (dCTP); unspecific diphosphate phosphohydrolase): H2O + dCTP = Phosphate + H+ + dCDP
- ModelSEED rxn38194 (NUCLEOSIDE-TRIPHOSPHATASE-RXN.e.maizeexp.DCDP_DCTP; nucleoside 5-triphosphatase; nucleoside triphosphate phosphohydrolase; nucleoside-5-triphosphate phosphohydrolase; nucleoside-triphosphatase; nucleoside-triphosphatase (dCTP); unspecific diphosphate phosphohydrolase): H2O + dCTP = Phosphate + H+ + dCDP
- ModelSEED rxn38202 (NUCLEOSIDE-TRIPHOSPHATASE-RXN.m.maizeexp.DCDP_DCTP; nucleoside 5-triphosphatase; nucleoside triphosphate phosphohydrolase; nucleoside-5-triphosphate phosphohydrolase; nucleoside-triphosphatase; nucleoside-triphosphatase (dCTP); unspecific diphosphate phosphohydrolase): H2O + dCTP = Phosphate + H+ + dCDP
- ModelSEED rxn38210 (NUCLEOSIDE-TRIPHOSPHATASE-RXN.n.maizeexp.DCDP_DCTP; nucleoside 5-triphosphatase; nucleoside triphosphate phosphohydrolase; nucleoside-5-triphosphate phosphohydrolase; nucleoside-triphosphatase; nucleoside-triphosphatase (dCTP); unspecific diphosphate phosphohydrolase): H2O + dCTP = Phosphate + H+ + dCDP
- ModelSEED rxn38218 (NUCLEOSIDE-TRIPHOSPHATASE-RXN.r.maizeexp.DCDP_DCTP; nucleoside 5-triphosphatase; nucleoside triphosphate phosphohydrolase; nucleoside-5-triphosphate phosphohydrolase; nucleoside-triphosphatase; nucleoside-triphosphatase (dCTP); unspecific diphosphate phosphohydrolase): H2O + dCTP = Phosphate + H+ + dCDP
- ModelSEED rxn38226 (NUCLEOSIDE-TRIPHOSPHATASE-RXN.w.maizeexp.DCDP_DCTP; nucleoside 5-triphosphatase; nucleoside triphosphate phosphohydrolase; nucleoside-5-triphosphate phosphohydrolase; nucleoside-triphosphatase; nucleoside-triphosphatase (dCTP); unspecific diphosphate phosphohydrolase): H2O + dCTP = Phosphate + H+ + dCDP
- ModelSEED rxn38236 (NUCLEOSIDE-TRIPHOSPHATASE-RXN.x.maizeexp.DCDP_DCTP; nucleoside 5-triphosphatase; nucleoside triphosphate phosphohydrolase; nucleoside-5-triphosphate phosphohydrolase; nucleoside-triphosphatase; nucleoside-triphosphatase (dCTP); unspecific diphosphate phosphohydrolase): H2O + dCTP = Phosphate + H+ + dCDP
